Classical Kir channels

Organism: Homo sapiens
Source: Reactome R-HSA-1296053; GO: potassium ion transmembrane transport (GO:0071805)

Parent pathway: Inwardly rectifying K+ channels

Classical Kir channels are inwardly rectifying K+ channels with strong inwardly rectifying currents that contribute to highly negative resting membrane potential, prolonged action potential plateau and rapid repolarization in the final stage of action potential. Classical Kir channels are found in various cells such as cardiac myocytes, purkinje fibers, atrial and ventricular tissues. Rectification is caused by intracellular Mg2+ ions and polyamines.
Evidence (PubMed): 10599834

Steps:

1. Activation of classical Kir channels
Activation of classical Kir (K+ inwardly rectifying) channels (KCNJ2, 4, 12 and 14) results in K+ influx which contributes to the maintenance of the membrane potential (Phase 4 of the action potential). The current created by this flow of K+ is called the inward rectifying current (IK1). A channel that is inwardly-rectifying is one that passes current more easily into the cell than out of the cell. At membrane potentials negative to potassium's reversal potential, KCNJs support the flow of K+ ions into the cell, pushing the membrane potential back to the resting potential. Two factors regulate K+ permeability - cell permeability to K+ is increased at more negative membrane potentials and increasing extracellular K+ concentrations.
When the membrane potential is positive to the channel's resting potential (such as in Phase 3 of the action potential), these channels pass very little charge out of the cell. This may be due to the channel's pores being blocked by internal Mg2+ and endogenous polyamines such as spermine (Shin & Lu 2005).
Inwardly rectifying (Kir) channels contribute to potassium leak, stabilizing cells near the equilibrium reversal potential of potassium (EK). Kir channels pass small outward currents because of pore blockade by internal magnesium and polyamines; at potentials negative to EK, large inward currents are passed upon relief from blockade.
Reaction: K+ [extracellular region] => K+ [cytosol]
Catalysed by: KCNJ tetramer [plasma membrane], inward rectifier potassium channel activity
Where:
  KCNJ tetramer = complex of 4 KCNJs
  KCNJs = any of KCNJ2, KCNJ4, KCNJ12, KCNJ14
Evidence (PubMed): 15795311

Genes (4): KCNJ12, KCNJ14, KCNJ2, KCNJ4